MIBiG BGC0002093: ilicicolin H

Organism: Talaromyces variabilis (NCBI taxon 28576)
Biosynthetic class: PKS; NRPS, Type I
Locus: MK539848.1, positions 1-41852. Evidence linking the locus to the compound: Heterologous expression; Enzymatic assays
Annotation: completeness unknown, quality questionable.

Compounds
ilicicolin H: SMILES C/C=C/[C@@H]1[C@H]2C[C@H](CC[C@@H]2C(=C[C@H]1C(=O)C3=C(C(=CNC3=O)C4=CC=C(C=C4)O)O)C)C; bioactivity: antifungal at 6.3 µg/mL; database ids npatlas:NPA013324

Genes, in cluster order
iccA (QBQ83704.1; 4015 aa, - strand): polyketide synthase-nonribosomal peptide synthetase. predicted role: biosynthetic; domain order PKS_KS(Iterative-KS) - PKS_AT - PKS_DH - cMT - PKS_KR - PKS_PP - Condensation_LCL - AMP-binding - PP-binding - TD
iccC (QBQ83705.1; 504 aa, + strand): ring expansion P450. predicted role: biosynthetic, additional; domains p450
iccH (QBQ83706.1; 365 aa, - strand): short-chain dehydrogenase TIC 32. predicted role: biosynthetic, additional
iccE (QBQ83707.1; 414 aa, + strand): epimerase. predicted role: biosynthetic, additional
iccD (QBQ83708.1; 292 aa, - strand): Diels-Alderase. predicted role: biosynthetic, additional; domain order oMT
iccF (QBQ83709.1; 536 aa, + strand): cytochrome P450. predicted role: biosynthetic, additional; domains p450
iccB (QBQ83710.1; 375 aa, - strand): trans-enoyl reductase. predicted role: biosynthetic, additional; domain order PKS_ER
iccG (QBQ83711.1; 406 aa, + strand): NADH-dependent flavin oxidoreductase. predicted role: biosynthetic, additional

Assembly line
Module Unk01 on iccA (NRPS type1): adenylation selecting tyrosine [Structure-based inference [PMID 30905148]]

References: PMID 30905148, doi:10.1021/jacs.9b02204, doi:10.3390/molecules24122267